Reaction: Phosphatidylglycerol (homo sapiens) [side 1] + H(+) [side 2] + ADP [side 2] + phosphate [side 2] = Phosphatidylglycerol (homo sapiens) [side 2] + ATP [side 2] + H2O [side 2]
Mass and charge balanced. Transport between compartments.
Compounds:
- Phosphatidylglycerol (homo sapiens) (MNXM1107653; biggM:pglyc_hs), C8H12O10P*2, charge -1, SMILES [*]C(=O)OCC(COP(=O)([O-])OCC(O)CO)OC([*])=O
- H(+) (MNXM1; mnx:PROTON), H, charge 1, SMILES [H+]
- ADP (MNXM40333; chebi:456216), C10H12N5O10P2, charge -3, SMILES NC1=NC=NC2=C1N=CN2[C@@H]1O[C@H](COP(=O)([O-])OP(=O)([O-])[O-])[C@@H](O)[C@H]1O
- phosphate (MNXM9; chebi:43474), HO4P, charge -2, SMILES [H]OP(=O)([O-])[O-]
- ATP (MNXM3; chebi:30616), C10H12N5O13P3, charge -4, SMILES NC1=NC=NC2=C1N=CN2[C@@H]1O[C@H](COP(=O)([O-])OP(=O)([O-])OP(=O)([O-])[O-])[C@@H](O)[C@H]1O
- H2O (WATER; mnx:WATER), H2O, charge 0, SMILES [H]O[H]

The same reaction in each source database:
- BiGG: ADP C10H12N5O10P2 [cytosol] + H+ [cytosol] + Phosphate [cytosol] + Phosphatidylglycerol (homo sapiens) [extracellular] = ATP C10H12N5O13P3 [cytosol] + H2O H2O [cytosol] + Phosphatidylglycerol (homo sapiens) [cytosol]

Names: Phosphatidylglycerol Transport by ABCa3

Source identifiers: BiGG PGLYCABCte
MetaNetX MNXR160560
